MNXR145943: ATP:D-fructose-6-phosphate 2-phosphotransferase

Reaction: ATP + Beta-D-Fructose 6-phosphate = ADP + beta-D-fructose 2,6-bisphosphate
Not balanced or not checked.
Compounds:
- ATP (MNXM3; chebi:30616), C10H12N5O13P3, charge -4, SMILES NC1=NC=NC2=C1N=CN2[C@@H]1O[C@H](COP(=O)([O-])OP(=O)([O-])OP(=O)([O-])[O-])[C@@H](O)[C@H]1O
- Beta-D-Fructose 6-phosphate (MNXM730218; biggM:f6p_B)
- ADP (MNXM40333; chebi:456216), C10H12N5O10P2, charge -3, SMILES NC1=NC=NC2=C1N=CN2[C@@H]1O[C@H](COP(=O)([O-])OP(=O)([O-])[O-])[C@@H](O)[C@H]1O
- beta-D-fructose 2,6-bisphosphate (MNXM739220; chebi:58579), C6H10O12P2, charge -4, SMILES O=P([O-])([O-])OC[C@H]1O[C@@](CO)(OP(=O)([O-])[O-])[C@@H](O)[C@@H]1O
EC numbers: 2.7.1.105 (6-phosphofructo-2-kinase)

The same reaction in each source database:
- BiGG PFK26_1 (ATP:D-fructose-6-phosphate 2-phosphotransferase): ADP C10H12N5O10P2 + H+ + D Fructose 2 6 bisphosphate C6H10O12P2 = ATP C10H12N5O13P3 + Beta-D-Fructose 6-phosphate
